MNXR197048: ATP:1D-myo-inositol-hexakisphosphate 5-phosphotransferase

Reaction: 1D-myo-inositol 1,3,4,5,6-pentakisphosphate (MNXM1104075) + H(+) (MNXM1) + ATP (MNXM3) = DIPHOSPHO-1D-MYO-INOSITOL-TETRAKISPHOSPH (MNXM1372471) + ADP (MNXM40333)
Mass and charge balanced.
Compounds:
- 1D-myo-inositol 1,3,4,5,6-pentakisphosphate (MNXM1104075; chebi:57733), C6H7O21P5, charge -10, SMILES O=P([O-])([O-])O[C@@H]1[C@@H](OP(=O)([O-])[O-])[C@H](OP(=O)([O-])[O-])[C@H](O)[C@H](OP(=O)([O-])[O-])[C@H]1OP(=O)([O-])[O-]
- H(+) (MNXM1; mnx:PROTON), H, charge 1, SMILES [H+]
- ATP (MNXM3; chebi:30616), C10H12N5O13P3, charge -4, SMILES NC1=NC=NC2=C1N=CN2[C@@H]1O[C@H](COP(=O)([O-])OP(=O)([O-])OP(=O)([O-])[O-])[C@@H](O)[C@H]1O
- DIPHOSPHO-1D-MYO-INOSITOL-TETRAKISPHOSPH (MNXM1372471; seedM:cpd26872), C6H8O24P6, charge -10, SMILES O=P([O-])([O-])O[C@@H]1[C@H](OP(=O)([O-])[O-])[C@H](OP(=O)([O-])[O-])[C@@H](O)[C@H](OP(=O)([O-])[O-])[C@H]1OP(=O)([O-])OP(=O)([O-])O
- ADP (MNXM40333; chebi:456216), C10H12N5O10P2, charge -3, SMILES NC1=NC=NC2=C1N=CN2[C@@H]1O[C@H](COP(=O)([O-])OP(=O)([O-])[O-])[C@@H](O)[C@H]1O
EC numbers: 2.7.4.21 (inositol-hexakisphosphate 5-kinase)

The same reaction in each source database:
- ModelSEED rxn24025 (ATP:1D-myo-inositol-hexakisphosphate 5-phosphotransferase; ATP:1D-myo-inositol-hexakisphosphate phosphotransferase; RXN-4941.c; inositol-hexakisphosphate kinase): ATP + H+ + Inositol 1,3,4,5,6-pentakisphosphate = ADP + DIPHOSPHO-1D-MYO-INOSITOL-TETRAKISPHOSPH
- ModelSEED rxn24027 (ATP:1D-myo-inositol-hexakisphosphate 5-phosphotransferase; ATP:1D-myo-inositol-hexakisphosphate phosphotransferase; RXN-4941.n; inositol-hexakisphosphate kinase): ATP + H+ + Inositol 1,3,4,5,6-pentakisphosphate = ADP + DIPHOSPHO-1D-MYO-INOSITOL-TETRAKISPHOSPH
